2-C-methyl-D-erythritol4-phosphate (cpd08286) in ModelSEED biochemistry

formula C5H11O7P, charge -2, mass 215.0; SMILES CC(O)(CO)[C@H](O)COP(=O)([O-])[O-]; InChIKey XMWHRVNVKDKBRG-UHNVWZDZSA-L

Synonyms: (2R,3S)-2,3,4-trihydroxy-3-methylbutyl phosphate; 2-C-Methyl-D-erythritol 4-phosphate; 2-C-methyl-D-erythritol 4-phosphate; 2-C-methyl-D-erythritol 4-phosphate dianion; 2-C-methyl-D-erythritol-4-phosphate; 2-c-methyl-d-erythritol-4-phosphate; 2-methylerylthritol 4-phosphate; MEP

KEGG C11434; MetaCyc 2-C-METHYL-D-ERYTHRITOL-4-PHOSPHATE; ChEBI 58262; BiGG 2me4p

Formed in:
- PPi + 4--cytidine5-diphospho-2-C-methyl-D-erythritol => ADP + CTP + 2-C-methyl-D-erythritol4-phosphate (rxn31708, EC 2.7.7.60)
Consumed in:
- CTP + H+ + 2-C-methyl-D-erythritol4-phosphate <=> PPi + 4--cytidine5-diphospho-2-C-methyl-D-erythritol (rxn03907, EC 2.7.7.60)
- NADP + 2-C-methyl-D-erythritol4-phosphate <=> NADPH + H+ + 1-deoxy-D-xylulose5-phosphate (rxn03958, EC 1.1.1.267)